# sigL regulon

Organism: Bacillus subtilis subsp. subtilis str. 168
Source: Abasy Atlas

Activated targets (23):
- bfmBB (BSU24030), branched-chain alpha-keto acid dehydrogenase E2 subunit (lipoamide acyltransferase): weak evidence
- bfmBC (BSU24060), branched-chain alpha-keto acid dehydrogenase E3 subunit (dihydrolipoamide dehydrogenase): weak evidence
- yqiS (BSU24090), phosphate BCFA and butyryl coenzyme A transferase: weak evidence
- yqiT (BSU24080), branched-chain amino acid dehydrogenase: weak evidence
- sacC (BSU27030), levanase: weak evidence
- acoL (BSU08090), dihydrolipoyl dehydrogenase: weak evidence
- acoA (BSU08060), acetoin:2,6-dichlorophenolindophenol oxidoreductase subunit alpha: weak evidence
- acoC (BSU08080), dihydrolipoyllysine-residue acetyltransferase component of acetoin cleaving system: weak evidence
- acoB (BSU08070), acetoin:2,6-dichlorophenolindophenol oxidoreductase subunit beta: weak evidence
- buk (BSU24070), butyrate kinase: weak evidence
- rocD (BSU40340), ornithine aminotransferase: weak evidence
- rocE (BSU40330), amino acid permease RocE: weak evidence
- rocF (BSU40320), arginase: weak evidence
- rocG (BSU37790), catabolic NAD-specific glutamate dehydrogenase RocG: weak evidence
- rocA (BSU37780), 1-pyrroline-5-carboxylate dehydrogenase: weak evidence
- rocB (BSU37770), arginine utilization protein RocB: weak evidence
- rocC (BSU37760), amino acid permease RocC: weak evidence
- bfmBAA (BSU24050), branched-chain alpha-keto acid dehydrogenase E1 subunit: weak evidence
- bfmBAB (BSU24040), branched-chain alpha-keto acid dehydrogenase E1 subunit: weak evidence
- levG (BSU27040), PTS system fructose transporter subunit IID: weak evidence
- levF (BSU27050), PTS system fructose transporter subunit IIC: weak evidence
- levE (BSU27060), PTS system fructose-specific transporter subunit IIB: weak evidence
- levD (BSU27070), PTS system fructose transporter subunit IIA: weak evidence

Regulator gene: BSU34200, RNA polymerase sigma-54 factor (sigma-L)
